Category: MBD3L
Organism: Homo sapiens
Source: UniProt family, family

Members (6):
1. MBD3L1, MBD3L2, MBD3L2B, MBD3L3, MBD3L4, MBD3L5